A human disease entry

Genes:
- KRT2E (keratin 2)

Networks:
- Cornified envelope formation (nt06545)

The disease described above: Ichthyosis bullosa of Siemens
KEGG disease H00693
Category: Congenital malformation

Ichthyosis Bullosa of Siemens (IBS) is an autosomal dominant disorder characterized by mild hyperkeratosis and blister formation. The blistering is superficial, and areas of peeling of the skin are known as the 'Mauserung phenomenon'. IBS shows similar features to those in epidermolytic hyperkeratosis, but can be distinguished by the absence of erythema.

Classification:
- Human diseases in ICD-11 classification > 14 Diseases of the skin > Genetic or developmental disorders affecting the skin > EC20  Genetic disorders of keratinisation
- Pathway-based classification of diseases > Cellular processes > nt06545  Cornified envelope formation

Comment:
- Ichthyosis bullosa of Siemens is a milder form of Bullous congenital ichthyosiform erythroderma (BCIE) described in H00691.

Cross-references:
- ICD-11: EC20.03
- MeSH: D053560
- OMIM: 146800

References:
- Suga Y et al. Hot spot mutations in keratin 2e suggest a correlation between genotype and phenotype in patients with ichthyosis bullosa of Siemens. Exp Dermatol 9:11-5 (2000) doi:10.1034/j.1600-0625.2000.009001011.x
- Akiyama M et al. Ichthyosis bullosa of Siemens: its correct diagnosis facilitated by molecular genetic testing. Br J Dermatol 152:1353-6 (2005) doi:10.1111/j.1365-2133.2005.06598.x
- Basarab T et al. Ichthyosis bullosa of Siemens: report of a family with evidence of a keratin 2e mutation, and a review of the literature. Br J Dermatol 140:689-95 (1999) doi:10.1046/j.1365-2133.1999.02772.x
